GLOD4 (Homo sapiens): relations recorded in Comparative Toxicogenomics Database
This database curates links between chemicals and genes. Its gene-to-gene pairs are inferred by rule, often only because both genes are linked to the same chemical, so the cited papers may not show a direct effect.

GLOD4 has its expression controlled by FGF2 [PMID 37664457]; INS [PMID 28628672].
GLOD4 has its state changed by OGA.
GLOD4 is affected by 17beta-hydroxy-17-methylestra-4,9,11-trien-3-one [PMID 17152098]; 3-isobutyl-1-methyl-7H-xanthine [PMID 28628672]; 4,4'-sulfonyldiphenol [PMID 28628672]; all-trans-retinoic acid [PMID 15498508]; amphotericin B [PMID 20849824]; aristolochic acid A [PMID 33212167]; benzo[a]pyrene [PMID 24464499]; benzo[e]pyrene [PMID 30157460]; bisphenol A [PMID 31601247, 37567409]; cisplatin [PMID 20849824]; cyclophosphamide [PMID 20849824]; dexamethasone [PMID 28628672]; dicrotophos [PMID 28302478]; disodium selenite [PMID 18175754]; doxorubicin [PMID 29803840]; enzyme inhibitor [PMID 23301498]; ethanol [PMID 20621659]; fulvestrant [PMID 31601247]; indometacin [PMID 28628672]; ivermectin [PMID 32959892]; methapyrilene [PMID 30157460]; paracetamol [PMID 25704631, 33387578]; perfluorooctanoic acid [PMID 26879310]; sodium arsenite [PMID 29319823]; sunitinib [PMID 31533062].
GLOD4 is affected by tamibarotene [PMID 15498508].